Reaction: H+ + NADPH + 1,4-Naphthoquinone <-> NADP+ + 1,4-Dihydronaphthalen-4-ol-1-one (SABIO-RK)

Rattus norvegicus: 3alpha-hydroxysteroid dehydrogenase (B-specific) (EC 1.1.1.50). Source: Purification and properties of a 3 alpha-hydroxysteroid dehydrogenase of rat liver cytosol and its inhibition by anti-inflammatory drugs (PMID 6435601).
  H+ + NADPH + 1,4-Naphthoquinone => 1,4-Dihydronaphthalen-4-ol-1-one + NADP+; tissue liver; concentration(1,4-Naphthoquinone) 4e-05 M, concentration(NADPH) 0.00018 M, specific enz. activity 1.333e-06 mol s^-1 g^-1